Phospholipid metabolism in Burkholderia mallei (strain NCTC 10229)

Class: Lipid metabolism

Member: Phosphate acyltransferase, gene plsX (BMA10229_A2801), UniProt A2S9Y1, EC 2.3.1.274
  a fatty acyl-[ACP] + phosphate = an acyl phosphate + holo-[ACP] [RHEA:42292]
  Location: Cytoplasm
  Evidence for the pathway: by sequence model
